CYB5B: pathway-derived functional interactions
Reactome functional interaction network. Organism: Homo sapiens.

CYB5B acts on [activation] CYGB.
CYB5B is acted on by [catalysis] DEGS1, DEGS2, FA2H.
CYB5B is functionally linked, without direction, to [same complex] CYB5R3, MTARC1, MTARC2.